MNXR97253: Fatty acyl-CoA desaturase (n-C22:5CoA -> n-C22:6CoA)

Reaction: NADH (MNXM10) + (7Z,10Z,13Z,16Z,19Z)-docosapentaenoyl-CoA (MNXM1104511) + H(+) (MNXM1) + O2 (MNXM735438) = (4Z,7Z,10Z,13Z,16Z,19Z)-docosahexaenoyl-CoA (MNXM1104405) + NAD(+) (MNXM8) + 2 H2O (WATER)
Mass and charge balanced.
Compounds:
- NADH (MNXM10; chebi:57945), C21H27N7O14P2, charge -2, SMILES NC(=O)C1=CN([C@@H]2O[C@H](COP(=O)([O-])OP(=O)([O-])OC[C@H]3O[C@@H](N4C=NC5=C4N=CN=C5N)[C@H](O)[C@@H]3O)[C@@H](O)[C@H]2O)C=CC1
- (7Z,10Z,13Z,16Z,19Z)-docosapentaenoyl-CoA (MNXM1104511; chebi:73870), C43H64N7O17P3S, charge -4, SMILES CC/C=C\C/C=C\C/C=C\C/C=C\C/C=C\CCCCCC(=O)SCCNC(=O)CCNC(=O)[C@H](O)C(C)(C)COP(=O)([O-])OP(=O)([O-])OC[C@H]1O[C@@H](N2C=NC3=C2N=CN=C3N)[C@H](O)[C@@H]1OP(=O)([O-])[O-]
- H(+) (MNXM1; mnx:PROTON), H, charge 1, SMILES [H+]
- O2 (MNXM735438; chebi:15379), O2, charge 0, SMILES O=O
- (4Z,7Z,10Z,13Z,16Z,19Z)-docosahexaenoyl-CoA (MNXM1104405; chebi:74298), C43H62N7O17P3S, charge -4, SMILES CC/C=C\C/C=C\C/C=C\C/C=C\C/C=C\C/C=C\CCC(=O)SCCNC(=O)CCNC(=O)[C@H](O)C(C)(C)COP(=O)([O-])OP(=O)([O-])OC[C@H]1O[C@@H](N2C=NC3=C2N=CN=C3N)[C@H](O)[C@@H]1OP(=O)([O-])[O-]
- NAD(+) (MNXM8; chebi:57540), C21H26N7O14P2, charge -1, SMILES NC(=O)C1=CC=C[N+]([C@@H]2O[C@H](COP(=O)([O-])OP(=O)([O-])OC[C@H]3O[C@@H](N4C=NC5=C4N=CN=C5N)[C@H](O)[C@@H]3O)[C@@H](O)[C@H]2O)=C1
- H2O (WATER; mnx:WATER), H2O, charge 0, SMILES [H]O[H]

The same reaction in each source database:
- BiGG DESAT22_2p (Fatty acyl-CoA desaturase (n-C22:5CoA -> n-C22:6CoA)): 2 H2O H2O + Nicotinamide adenine dinucleotide + Cervonyl coenzyme A = H+ + Nicotinamide adenine dinucleotide - reduced + O2 O2 + Clupanodonyl CoA
- VMH DESAT22_2p: h + Nicotinamide adenine dinucleotide - reduced + O2 + clupanodonyl CoA => Nicotinamide adenine dinucleotide + 2 Water + cervonyl coenzyme A
